Reaction: NADH + 2 nitric oxide + CPLX0-2 = CPLX0-1 + nitrous oxide + NAD(+) + H2O
Not balanced or not checked.

The same reaction in each source database:
- ModelSEED: NADH + 2 NO + CPLX0-2 = H2O + NAD + Nitrous oxide + CPLX0-1

Names: RXN0-2721.c
EC numbers: 1.18.1.-
Source identifiers: ModelSEED rxn28625
MetaNetX MNXR178398
